A drug group

Name of this drug group: Iodamide
KEGG drug group DG01174

## Members
- D01376  Iodamide (JAN/USAN/INN)
- D01979  Iodamide meglumine (USAN)
- D02036  Meglumine sodium iodamide

## Comment
- ATC code: V08AA03
